Membrane Lipid Metabolism in Escherichia coli O157:H7 str. TW14359
Subsystem of iECSP_1301, a genome-scale metabolic model of Escherichia coli O157:H7 str. TW14359. It holds 52 reactions and 14 genes.

1. Acyl-CoA dehydrogenase (butanoyl-CoA), EC 1.3.99.3, 1.3.8.1, 1.3.99.-, 1.3.3.6, 1.3.8.7
   Butanoyl-CoA + FAD <=> Crotonoyl-CoA + FADH2  (cytosol)
   Genes: fadE

2. 3-hydroxyacyl-CoA dehydratase (3-hydroxybutanoyl-CoA), EC 4.2.1.150, 4.2.1.17, 4.2.1.55
   (S)-3-Hydroxybutanoyl-CoA <=> Crotonoyl-CoA + H2O  (cytosol)
   Genes: fadB or ECSP_3215

3. Acyl-CoA dehydrogenase (hexanoyl-CoA), EC 1.3.99.3
   FAD + Hexanoyl-CoA (n-C6:0CoA) <=> FADH2 + Trans-Hex-2-enoyl-CoA  (cytosol)
   Genes: fadE

4. 3-hydroxyacyl-CoA dehydratase (3-hydroxyhexanoyl-CoA), EC 4.2.1.17, 4.2.1.74
   (S)-3-Hydroxyhexanoyl-CoA <=> H2O + Trans-Hex-2-enoyl-CoA  (cytosol)
   Genes: fadB or ECSP_3215

5. Acyl-CoA dehydrogenase (octanoyl-CoA), EC 1.3.99.3, 1.3.99.-, 1.3.3.6, 1.3.8.8, 1.3.8.7
   FAD + Octanoyl-CoA (n-C8:0CoA) <=> FADH2 + Trans-Oct-2-enoyl-CoA  (cytosol)
   Genes: fadE

6. 3-hydroxyacyl-CoA dehydratase (3-hydroxyoctanoyl-CoA), EC 4.2.1.17, 4.2.1.74
   (S)-3-Hydroxyoctanoyl-CoA <=> H2O + Trans-Oct-2-enoyl-CoA  (cytosol)
   Genes: fadB or ECSP_3215

7. Acyl-CoA dehydrogenase (decanoyl-CoA), EC 1.3.99.3
   Decanoyl-CoA (n-C10:0CoA) + FAD <=> Trans-Dec-2-enoyl-CoA + FADH2  (cytosol)
   Genes: fadE

8. 3-hydroxyacyl-CoA dehydratase (3-hydroxydecanoyl-CoA), EC 4.2.1.17, 4.2.1.74
   (S)-3-Hydroxydecanoyl-CoA <=> Trans-Dec-2-enoyl-CoA + H2O  (cytosol)
   Genes: fadB or ECSP_3215

9. Acyl-CoA dehydrogenase (dodecanoyl-CoA), EC 1.3.99.3, 1.3.99.-, 1.3.3.6, 1.3.8.8, 1.3.8.7
   Dodecanoyl-CoA (n-C12:0CoA) + FAD <=> Trans-Dodec-2-enoyl-CoA + FADH2  (cytosol)
   Genes: fadE

10. 3-hydroxyacyl-CoA dehydratase (3-hydroxydodecanoyl-CoA), EC 4.2.1.17, 4.2.1.74
   (S)-3-Hydroxydodecanoyl-CoA <=> Trans-Dodec-2-enoyl-CoA + H2O  (cytosol)
   Genes: fadB or ECSP_3215

11. Acyl-CoA dehydrogenase (tetradecanoyl-CoA), EC 1.3.99.3, 1.3.8.9, 1.3.99.-, 1.3.3.6, 1.3.8.8, 1.3.8.7
   FAD + Tetradecanoyl-CoA (n-C14:0CoA) <=> FADH2 + Trans-Tetradec-2-enoyl-CoA  (cytosol)
   Genes: fadE

12. 3-cis-2-trans-enoyl-CoA isomerase, EC 5.3.3.8
   Tetradecenoyl-CoA (n-C14:1CoA) <=> Trans-Tetradec-2-enoyl-CoA  (cytosol)
   Genes: fadB

13. 3-hydroxyacyl-CoA dehydratase (3-hydroxytetradecanoyl-CoA), EC 4.2.1.17, 4.2.1.74
   (S)-3-Hydroxytetradecanoyl-CoA <=> H2O + Trans-Tetradec-2-enoyl-CoA  (cytosol)
   Genes: fadB or ECSP_3215

14. Acyl-CoA dehydrogenase (octadecanoyl-CoA)
   FAD + Stearoyl-CoA (n-C18:0CoA) <=> FADH2 + Trans-Octadec-2-enoyl-CoA  (cytosol)
   Genes: fadE

15. 3-cis-2-trans-enoyl-CoA isomerase, EC 5.3.3.8
   Octadecenoyl-CoA (n-C18:1CoA) <=> Trans-Octadec-2-enoyl-CoA  (cytosol)
   Genes: fadB

16. 3-hydroxyacyl-CoA dehydratase (3-hydroxyoctadecanoyl-CoA), EC 4.2.1.134, 4.2.1.17
   (S)-3-Hydroxyoctadecanoyl-CoA <=> H2O + Trans-Octadec-2-enoyl-CoA  (cytosol)
   Genes: fadB or ECSP_3215

17. 3-cis-2-trans-enoyl-CoA isomerase, EC 5.3.3.8
   Hexadecenoyl-CoA (n-C16:1CoA) <=> Trans-Hexadec-2-enoyl-CoA  (cytosol)
   Genes: fadB

18. Acyl-CoA dehydrogenase (hexadecanoyl-CoA), EC 1.3.99.3, 1.3.8.9, 1.3.99.-, 1.3.3.6, 1.3.8.8, 1.3.8.7
   FAD + Palmitoyl-CoA (n-C16:0CoA) <=> FADH2 + Trans-Hexadec-2-enoyl-CoA  (cytosol)
   Genes: fadE

19. 3-hydroxyacyl-CoA dehydratase (3-hydroxyhexadecanoyl-CoA), EC 4.2.1.17, 4.2.1.74
   (S)-3-Hydroxyhexadecanoyl-CoA <=> H2O + Trans-Hexadec-2-enoyl-CoA  (cytosol)
   Genes: fadB or ECSP_3215

20. 3-cis-2-trans-enoyl-CoA isomerase, EC 5.3.3.8
   Octadecenoyl-CoA (n-C18:1CoA) => Trans-Octadec-2-enoyl-CoA  (cytosol)
   Genes: fadB

21. 3-cis-2-trans-enoyl-CoA isomerase, EC 5.3.3.8
   Hexadecenoyl-CoA (n-C16:1CoA) => Trans-Hexadec-2-enoyl-CoA  (cytosol)
   Genes: fadB

22. 3-cis-2-trans-enoyl-CoA isomerase, EC 5.3.3.8
   Tetradecenoyl-CoA (n-C14:1CoA) => Trans-Tetradec-2-enoyl-CoA  (cytosol)
   Genes: fadB

23. Acetyl-CoA carboxylase, EC 6.4.1.2
   Acetyl-CoA + ATP + Bicarbonate => ADP + H+ + Malonyl CoA + Phosphate  (cytosol)
   Genes: accA and accD and accB and accC

24. Malonyl-CoA-ACP transacylase, EC 2.3.1.85, 2.3.1.86, 2.3.1.0, 2.3.1.39, 2.3.1.-
   Acyl carrier protein + Malonyl CoA <=> CoA + Malonyl-[acyl-carrier protein]  (cytosol)
   Genes: acpP and fabD

25. Beta-ketoacyl-ACP synthase, EC 2.3.1.180, 2.3.1.85, 2.3.1.86, 2.3.1.179, 2.3.1.-, 2.3.1.41
   Acetyl-ACP + H+ + Malonyl-[acyl-carrier protein] => Acyl carrier protein + Acetoacetyl-ACP + CO2  (cytosol)
   Genes: fabB or fabF

26. Acetyl-CoA ACP transacylase, EC 2.3.1.180, 2.3.1.85, 2.3.1.86, 2.3.1.179, 2.3.1.-, 2.3.1.38, 2.3.1.41
   Acyl carrier protein + Acetyl-CoA <=> Acetyl-ACP + CoA  (cytosol)
   Genes: acpP and fabH

27. Beta-ketoacyl-ACP synthase (2), EC 2.3.1.180
   Acetyl-CoA + H+ + Malonyl-[acyl-carrier protein] => Acetoacetyl-ACP + CO2 + CoA  (cytosol)
   Genes: fabH

28. Malonyl-ACP decarboxylase, EC 4.1.1.87
   H+ + Malonyl-[acyl-carrier protein] => Acetyl-ACP + CO2  (cytosol)
   Genes: fabB

29. Acetyl-CoA C-acetyltransferase, EC 2.3.1.9
   2 Acetyl-CoA <=> Acetoacetyl-CoA + CoA  (cytosol)
   Genes: fadI or fadA

30. 3-hydroxyacyl-CoA dehydrogenase (acetoacetyl-CoA), EC 1.1.1.35
   Acetoacetyl-CoA + H+ + NADH <=> (S)-3-Hydroxybutanoyl-CoA + NAD+  (cytosol)
   Genes: fadB or ECSP_3215

31. 3-hydroxyacyl-CoA dehydrogenase (acetoacetyl-CoA), EC 1.1.1.35
   (S)-3-Hydroxybutanoyl-CoA + NAD+ => Acetoacetyl-CoA + H+ + NADH  (cytosol)
   Genes: fadB or ECSP_3215

32. Acetyl-CoA C-acyltransferase (butanoyl-CoA) (r), EC 2.3.1.9, 2.3.1.16
   Acetyl-CoA + Butanoyl-CoA <=> 3-Oxohexanoyl-CoA + CoA  (cytosol)
   Genes: fadI or fadA

33. 3-hydroxyacyl-CoA dehydrogenase (3-oxohexanoyl-CoA), EC 1.1.1.35, 1.1.1.211
   3-Oxohexanoyl-CoA + H+ + NADH <=> (S)-3-Hydroxyhexanoyl-CoA + NAD+  (cytosol)
   Genes: fadB or ECSP_3215

34. 3-hydroxyacyl-CoA dehydrogenase (3-oxohexanoyl-CoA), EC 1.1.1.35, 1.1.1.211
   (S)-3-Hydroxyhexanoyl-CoA + NAD+ => 3-Oxohexanoyl-CoA + H+ + NADH  (cytosol)
   Genes: fadB or ECSP_3215

35. Acetyl-CoA C-acyltransferase (hexanoyl-CoA) (r), EC 2.3.1.9
   Acetyl-CoA + Hexanoyl-CoA (n-C6:0CoA) <=> 3-Oxooctanoyl-CoA + CoA  (cytosol)
   Genes: fadI or fadA

36. 3-hydroxyacyl-CoA dehydrogenase (3-oxooctanoyl-CoA), EC 1.1.1.35, 1.1.1.211
   3-Oxooctanoyl-CoA + H+ + NADH <=> (S)-3-Hydroxyoctanoyl-CoA + NAD+  (cytosol)
   Genes: fadB or ECSP_3215

37. 3-hydroxyacyl-CoA dehydrogenase (3-oxooctanoyl-CoA), EC 1.1.1.35, 1.1.1.211
   (S)-3-Hydroxyoctanoyl-CoA + NAD+ => 3-Oxooctanoyl-CoA + H+ + NADH  (cytosol)
   Genes: ECSP_3215 or fadB

38. Acetyl-CoA C-acyltransferase (octanoyl-CoA) (r), EC 2.3.1.9, 2.3.1.16
   Acetyl-CoA + Octanoyl-CoA (n-C8:0CoA) <=> 3-Oxodecanoyl-CoA + CoA  (cytosol)
   Genes: fadI or fadA

39. 3-hydroxyacyl-CoA dehydrogenase (3-oxodecanoyl-CoA), EC 1.1.1.35, 1.1.1.211
   3-Oxodecanoyl-CoA + H+ + NADH <=> (S)-3-Hydroxydecanoyl-CoA + NAD+  (cytosol)
   Genes: fadB or ECSP_3215

40. 3-hydroxyacyl-CoA dehydrogenase (3-oxodecanoyl-CoA), EC 1.1.1.35, 1.1.1.211
   (S)-3-Hydroxydecanoyl-CoA + NAD+ => 3-Oxodecanoyl-CoA + H+ + NADH  (cytosol)
   Genes: fadB or ECSP_3215

41. Acetyl-CoA C-acyltransferase (decanoyl-CoA) (r), EC 2.3.1.9
   Acetyl-CoA + Decanoyl-CoA (n-C10:0CoA) <=> 3-Oxododecanoyl-CoA + CoA  (cytosol)
   Genes: fadI or fadA

42. 3-hydroxyacyl-CoA dehydrogenase (3-oxododecanoyl-CoA), EC 1.1.1.35, 1.1.1.211
   3-Oxododecanoyl-CoA + H+ + NADH <=> (S)-3-Hydroxydodecanoyl-CoA + NAD+  (cytosol)
   Genes: fadB or ECSP_3215

43. 3-hydroxyacyl-CoA dehydrogenase (3-oxododecanoyl-CoA), EC 1.1.1.35, 1.1.1.211
   (S)-3-Hydroxydodecanoyl-CoA + NAD+ => 3-Oxododecanoyl-CoA + H+ + NADH  (cytosol)
   Genes: fadB or ECSP_3215

44. Acetyl-CoA C-acyltransferase (dodecanoyl-CoA) (r), EC 2.3.1.9, 2.3.1.16
   Acetyl-CoA + Dodecanoyl-CoA (n-C12:0CoA) <=> 3-Oxotetradecanoyl-CoA + CoA  (cytosol)
   Genes: fadI or fadA

45. 3-hydroxyacyl-CoA dehydrogenase (3-oxotetradecanoyl-CoA), EC 1.1.1.35, 1.1.1.211
   3-Oxotetradecanoyl-CoA + H+ + NADH <=> (S)-3-Hydroxytetradecanoyl-CoA + NAD+  (cytosol)
   Genes: fadB or ECSP_3215

46. 3-hydroxyacyl-CoA dehydrogenase (3-oxotetradecanoyl-CoA), EC 1.1.1.35, 1.1.1.211
   (S)-3-Hydroxytetradecanoyl-CoA + NAD+ => 3-Oxotetradecanoyl-CoA + H+ + NADH  (cytosol)
   Genes: fadB or ECSP_3215

47. Acetyl-CoA C-acyltransferase (tetradecanoyl-CoA) (r), EC 2.3.1.9, 2.3.1.16, 2.3.1.155
   Acetyl-CoA + Tetradecanoyl-CoA (n-C14:0CoA) <=> 3-Oxohexadecanoyl-CoA + CoA  (cytosol)
   Genes: fadI or fadA

48. 3-hydroxyacyl-CoA dehydrogenase (3-oxohexadecanoyl-CoA), EC 1.1.1.35, 1.1.1.211
   3-Oxohexadecanoyl-CoA + H+ + NADH <=> (S)-3-Hydroxyhexadecanoyl-CoA + NAD+  (cytosol)
   Genes: fadB or ECSP_3215

49. 3-hydroxyacyl-CoA dehydrogenase (3-oxohexadecanoyl-CoA), EC 1.1.1.35, 1.1.1.211
   (S)-3-Hydroxyhexadecanoyl-CoA + NAD+ => 3-Oxohexadecanoyl-CoA + H+ + NADH  (cytosol)
   Genes: fadB or ECSP_3215

50. Acetyl-CoA acyltransferase (hexadecanoyl-CoA), (r)
   3-Oxooctadecanoyl-CoA + CoA <=> Acetyl-CoA + Palmitoyl-CoA (n-C16:0CoA)  (cytosol)
   Genes: fadI or fadA

51. 3-hydroxyacyl-CoA dehydrogenase (3-oxooctadecanoyl-CoA), peroxisomal, EC 1.1.1.35
   3-Oxooctadecanoyl-CoA + H+ + NADH <=> (S)-3-Hydroxyoctadecanoyl-CoA + NAD+  (cytosol)
   Genes: fadB or ECSP_3215

52. 3-hydroxyacyl-CoA dehydrogenase (3-oxooctadecanoyl-CoA), EC 1.1.1.35
   (S)-3-Hydroxyoctadecanoyl-CoA + NAD+ => 3-Oxooctadecanoyl-CoA + H+ + NADH  (cytosol)
   Genes: fadB or ECSP_3215

Genes: accA, accD, accB, accC, fadI, fadA, fadE, acpP, fabH, fadB, ECSP_3215, fabB, fabF, fabD